Set: BRASSINOSTEROID_BIOSYNTHESIS_I
Species: Arabidopsis thaliana
Database: PlantGSEA
Description: brassinosteroid biosynthesis I
Collection: other

Genes (7):
- CPD (Cytochrome P450 superfamily protein)
- BR6OX1 (brassinosteroid-6-oxidase 1)
- ROT3 (Cytochrome P450 superfamily protein)
- DET2 (3-oxo-5-alpha-steroid 4-dehydrogenase family protein)
- DWF4 (Cytochrome P450 superfamily protein)
- CYP90D1 (cytochrome P450, family 90, subfamily D, polypeptide 1)
- BR6OX2 (brassinosteroid-6-oxidase 2)
